Reactions and enzymes of one metabolic pathway
1. cis-aconitate = itaconate + CO2
   enzyme: cis-aconitate decarboxylase (EC 4.1.1.6) [Homo sapiens ACOD1; Mus musculus Acod1]
   note: natural substrates
   ids: KEGG R02243; MetaCyc ACONITATE-DECARBOXYLASE-RXN; BRENDA BR320
2. cis-aconitate = cis-aconitate
   enzyme: no enzyme assigned
   note: natural substrates
   ids: MetaCyc TRANS-RXN-375
Gene names in square brackets are Swiss-Prot proteins with that EC number.

Pathway: itaconate biosynthesis I (MetaCyc pathway; reactions matched in BKMS-react)